Divergent Effect of Central Incretin Receptors Inhibition in a Rat Model of Sporadic Alzheimer’s Disease
Divergent Effect of Central Incretin Receptors Inhibition in a Rat Model of Sporadic Alzheimer’s Disease. Jelena Osmanovic Barilar, et al. Int J Mol Sci. 2022 Jan;23(1):548. PMC8745186, F1

The underlying mechanism responsible for the beneficial effect of incretins in Alzheimer’s disease. Incretin receptor activation may include stabilization of the outer mitochondrial membrane, prevention of cytochrome c (CytC) efflux into the cytoplasm, and reduction of apoptosis and oxidative stress through activation of cAMP and other kinases. Together with ATP, the cAMP-dependent, protein kinase A (PKA) signaling pathway can regulate cytochrome c oxidase (COXIV) activity and mitochondrial function []. It can also activate AMP-activated protein kinase (AMPK), leading to increased glucose uptake by the cells in an insulin-independent manner. By increasing aerobic glycolysis, pyruvate is converted to acetyl-CoA by pyruvate dehydrogenase (PDH), which enters the citric acid cycle (TCA) to produce ATP. In this way, incretins shift the cell metabolism from oxidative phosphorylation and increased ROS production to aerobic glycolysis, leading to a neuroprotective effect. FOXO1—forkhead box protein O1; AKT—protein kinase B; Bcl—B-cell lymphoma. Figure created with BioRender.com (accessed on 27 December 2021).
